# 3-Oxocholest-4,24-dien-26-oyl-CoA
KEGG compound C23010

Properties:
- Formula: C48H74N7O18P3S
- Exact mass: 1161.4024
- Mol weight: 1162.12

Reactions:
- (25S)-3-Oxocholest-4-en-26-oyl-CoA + Acceptor <=> 3-Oxocholest-4,24-dien-26-oyl-CoA + Reduced acceptor (R13463, EC 1.3.99.-)
- 3-Oxocholest-4,24-dien-26-oyl-CoA + H2O <=> 24-Hydroxy-3-oxocholest-4-en-26-oyl-CoA (R13465)

Pathways:
- Steroid degradation (map00984)
- Microbial metabolism in diverse environments (map01120)

Cross-references:
- PubChem: 507530369
